MNXR181597: alcohol dehydrogenase [NAD(P)+]

Reaction: NADH + H(+) + isopimara-7,15-dienal = neoabietadienol + NAD(+)
Mass and charge balanced.
Compounds:
- NADH (MNXM10; chebi:57945), C21H27N7O14P2, charge -2, SMILES NC(=O)C1=CN([C@@H]2O[C@H](COP(=O)([O-])OP(=O)([O-])OC[C@H]3O[C@@H](N4C=NC5=C4N=CN=C5N)[C@H](O)[C@@H]3O)[C@@H](O)[C@H]2O)C=CC1
- H(+) (MNXM1; mnx:PROTON), H, charge 1, SMILES [H+]
- isopimara-7,15-dienal (MNXM734844; chebi:52485), C20H30O, charge 0, SMILES C=C[C@@]1(C)CC[C@H]2C(=CC[C@@H]3[C@]2(C)CCC[C@@]3(C)C=O)C1
- neoabietadienol (MNXM165011; metacycM:CPD-8709), C20H32O, charge 0, SMILES CC(C)=C1C=C2CCC3[C@](C)(CO)CCC[C@]3(C)[C@H]2CC1
- NAD(+) (MNXM8; chebi:57540), C21H26N7O14P2, charge -1, SMILES NC(=O)C1=CC=C[N+]([C@@H]2O[C@H](COP(=O)([O-])OP(=O)([O-])OC[C@H]3O[C@@H](N4C=NC5=C4N=CN=C5N)[C@H](O)[C@@H]3O)[C@@H](O)[C@H]2O)=C1
EC numbers: 1.1.1.71 (alcohol dehydrogenase [NAD(P)(+)])

The same reaction in each source database:
- ModelSEED rxn36271 (alcohol dehydrogenase [NAD(P)+]; ALCOHOL-DEHYDROGENASE-NADP+-RXN.c.metaexp.CPD-8709_CPD-8728_NAD_NADH; alcohol dehydrogenase [NAD(P)]; alcohol:NAD(P)+ oxidoreductase; aldehyde reductase (NADPH/NADH); retinal reductase): NAD + neoabietadienol = NADH + H+ + Isopimaradienal
